A KEGG ortholog group

## Diseases
* Congenital disorders of glycosylation type II (H00119)

## Functional classification
* KEGG Orthology (KO) > Brite Hierarchies > Protein families: genetic information processing > Membrane trafficking
* Membrane trafficking > Endosome - Golgi transport > Others > Others

This ortholog is coiled-coil domain-containing protein 115.
KEGG ortholog K23543
Symbol: CCDC115

## Genes in model organisms
* Homo sapiens (human): VMA22
* Mus musculus (house mouse): Vma22
* Drosophila melanogaster (fruit fly): CG14671
* Saccharomyces cerevisiae (budding yeast): VMA22
* Arabidopsis thaliana (thale cress): AT1G20770
* Rattus norvegicus (rat): Vma22
* Danio rerio (zebrafish): vma22
* Oryza sativa japonica (Japanese rice): 4336361

## References
* Jansen JC et al. CCDC115 Deficiency Causes a Disorder of Golgi Homeostasis with Abnormal Protein Glycosylation. Am J Hum Genet 98:310-21 (2016) doi:10.1016/j.ajhg.2015.12.010
